Predictive pathway for polyamine synthesis in microalgal cells
Polyamines in Microalgae: Something Borrowed, Something New. Hung-Yun Lin, et al. Mar Drugs. 2019 Jan;17(1):1. PMC6356823, Figure 2

Predictive pathway for polyamine synthesis in microalgal cells. The richness and diversity of polyamines in microalgal cells may be derived from metabolic pathways comprising the following polyamine synthase enzymes. Metabolic pathways that are still hypothetically staged are indicated by dashed lines. Among them, the anabolic pathways of the long-chain polyamines derived from diatoms are still unclear. Agm, agmatine; Arg, arginine; Met, methionine; Orn, ornithine; NCP, N-carbamoylputrescine; SAM, S-adenosylmethionine; dcSAM, decarboxylated S-adenosylmethionine; Dap, diaminopropane; Put, putrescine; NSpd, nor-spermidine; Spd, spermidine; NSpm, nor-spermine; Spm, spermine; TSpm, thermospermine; ADC, arginine decarboxylase; AIH, agmatine iminohydrolase; AUH, agmatine ureohydrolase; MAT, methionine adenosyl transferase; NACPH, N-carbamoylputrescine amidohydrolase; NSDS, nor-spermidine synthase; NSMS, nor-spermine synthase; ODC, ornithine decarboxylase; OAD, ornithine/arginine decarboxylase; PAO, polyamine oxidase; SAMDC, S-adenosylmethionine decarboxylase; SDS, spermidine synthase; SMS, spermine synthase.

Automatic matches of the figure's words to Homo sapiens gene names (unchecked): AUH, DAP, SDS, SMS
